One subsystem of Pseudomonas aeruginosa UCBPP-PA14 (BioModels MODEL2106110001), a genome-scale metabolic model of Pseudomonas aeruginosa UCBPP-PA14: 7 reactions and 7 genes.

- Acetyl-CoA + L-Homoserine => CoA + O-Acetyl-L-homoserine in the cytosol. Homoserine O trans acetylase (EC 2.3.1.31), encoded by metX.
- H2O + Cystathionine => NH3 + Pyruvate + Homocysteine in the cytosol. cystathionine b-lyase reversible (EC 4.4.1.8), encoded by PA14_05230.
- H2O + S-Adenosyl-homocysteine <=> Homocysteine + Adenosine in the cytosol. Adenosylhomocysteinase (EC 3.3.1.1), encoded by sahH.
- Homocysteine + 5-Methyltetrahydropteroyltri-L-glutamate <=> L-Methionine + Tetrahydropteroyltri-L-glutamate in the cytosol. 5 methyltetrahydropteroyltriglutamate homocysteine S methyltransferase (EC 2.1.1.14), encoded by metE.
- H2O + ATP + L-Methionine => Phosphate + PPi + S-Adenosyl-L-methionine + H+ in the cytosol. Methionine adenosyltransferase (EC 2.5.1.6), encoded by metK.
- S-Adenosyl-L-methionine + H+ => CO2 + S-Adenosylmethioninamine in the cytosol. Adenosylmethionine decarboxylase (EC 4.1.1.50), encoded by speD.
- H2O + L-Methionine + trdox <=> L-Methionine S-oxide + trdrd in the cytosol. L-methionine-S-oxide reductase (trdrd) (EC 1.8.4.13, 1.8.4.14), encoded by msrA.

Subsystem: Methionine metabolism